Reaction: H2O + N-Succinyl-2,6-diaminoheptanedioate <-> Succinate + 2,6-Diaminoheptanedioate (SABIO-RK)
MetaNetX Reaction: MNXR132222

Haemophilus influenzae: succinyl-diaminopimelate desuccinylase (EC 3.5.1.18), dapE (P44514). Source: Hydrolysis of N-succinyl-L,L-diaminopimelic acid by the Haemophilus influenzae dapE-encoded desuccinylase: metal activation, solvent isotope effects, and kinetic mechanism (PMID 9671518).
  N-Succinyl-2,6-diaminoheptanedioate + H2O => Succinate + 2,6-Diaminoheptanedioate; activated by Zn2+; rate law Michaelis-Menten; recombinant; pH 7.6, 25 °C; concentration(Zn2+) 0.1 M, kcat 230 ± 20 s^-1, Km(N-Succinyl-2,6-diaminoheptanedioate) 0.0032 ± 0.0004 M
  N-Succinyl-2,6-diaminoheptanedioate + H2O => 2,6-Diaminoheptanedioate + Succinate; activated by Co2+; rate law Michaelis-Menten; recombinant; pH 7.6, 25 °C; Km(N-Succinyl-2,6-diaminoheptanedioate) 0.0047 ± 0.0005 M, concentration(Co2+) 0.1 M, kcat 470 ± 30 s^-1